Compound: Stipitatate
KEGG compound C01853
Also called: Stipitatic acid; 3,6-Dihydroxy-5-oxo-1,3,6-cycloheptatriene-1-carboxylic acid

[Properties]
* Formula: C8H6O5
* Exact mass: 182.0215
* Mol weight: 182.13

[Reactions]
* Stipitatonate + H2O <=> Stipitatate + CO2 (R03739, EC 4.1.1.60)

[Cross-references]
* CAS: 4440-39-5
* PubChem: 4970
* NIKKAJI: J57.868A
